a cis,cis-delta11,29-3-oxo-C48:2-[acp] (cpd28393) in ModelSEED biochemistry

formula C62H114N3O10PR2S, charge 0; SMILES *[NH2+][C@@H](COP(=O)([O-])OCC(C)(C)[C@@H](O)C(=O)NCCC(=O)NCCSC(=O)CC(=O)CCCCCCC/C=C\CCCCCCCCCCCCCCCC/C=C\CCCCCCCCCCCCCCCCCC)C(*)=O

Synonyms: cis-cis-D11-29-3-oxo-C48-2-ACPs

MetaCyc cis-cis-D11-29-3-oxo-C48-2-ACPs

Formed in:
- Malonyl-acyl-carrierprotein- + a cis,cis-delta9,27-C46:2-[acp] <=> CO2 + Holo-ACP-Synthases + a cis,cis-delta11,29-3-oxo-C48:2-[acp] (rxn26704, EC 2.3.1.179)
- Malonyl-acyl-carrierprotein- + a cis,cis-delta9,27-C46:2-[acp] <=> CO2 + ACP + a cis,cis-delta11,29-3-oxo-C48:2-[acp] (rxn43746)
Consumed in:
- NADPH + H+ + a cis,cis-delta11,29-3-oxo-C48:2-[acp] <=> NADP + a cis,cis-delta11,29-3-hydroxyC48:2-[acp] (rxn26707, EC 1.1.1.100)